One subsystem of Published model iRS1563, a genome-scale metabolic model of Zea mays: 1 reaction and 1 gene.
The model file names no subsystems; reactions are grouped by the subsystem or pathway that their identifiers have in BiGG, VMH, KEGG or MetaCyc, so a group may be only a fragment of its pathway.

1. rxn11529
   20-Hydroxyecdysone <=> 20,26-Dihydroxyecdysone  (cytoplasm)
   Genes: GRMZM2G178628

Subsystem: Insect hormone biosynthesis